# MAGUK
Organism: Homo sapiens
Source: UniProt family, family

Members (17):
- DLG1, DLG2, DLG3, DLG4, DLG5, MAGI2, MAGI3, MPP1, MPP2, MPP3, MPP4, MPP7, PALS1, PALS2, TJP1, TJP2, TJP3